A drug

[Properties]
Formula: C22H27N9O7S2
Exact mass: 593.1475
Mol weight: 593.64

[Efficacy]
Antibacterial, Cell wall biosynthesis inhibitor

[Targets]
penicillin binding protein

[Pathways of the targets]
Peptidoglycan biosynthesis (ko00550)

[Class]
Antibacterial
DG01710  beta-Lactam antibiotic
DG01714  Cephalosporin skeleton group
DG01488  Cephem
DG01804  Oxyimino beta-lactam

Name of this drug: Cefteram pivoxil (JP18)
KEGG drug D01686
Also called: T 2588; Tomiron (TN)

[Classification]
Anatomical Therapeutic Chemical (ATC) classification > J ANTIINFECTIVES FOR SYSTEMIC USE > J01 ANTIBACTERIALS FOR SYSTEMIC USE > J01D OTHER BETA-LACTAM ANTIBACTERIALS > J01DD Third-generation cephalosporins > J01DD18 Cefteram
Therapeutic category of drugs in Japan > 6  Agents against pathologic organisms and parasites > 61  Antibiotics > 613  Acting mainly on gram-positive and gram-negative bacteria > 6132  Cephem antibioitics
Drug groups > Antibacterial > DG01710  beta-Lactam antibiotic > DG01714  Cephalosporin skeleton group > DG01488  Cephem > DG01208  Cefteram
Drug groups > Antibacterial > DG01804  Oxyimino beta-lactam > DG01208  Cefteram
Drug classes > Antibacterial > DG01488  Cephem
Antimicrobials > Antibacterials > Cell wall biosynthesis inhibitor, beta-lactam > Third-generation cephalosporin
Drugs listed in the Japanese Pharmacopoeia > Chemicals
Prodrugs [br08324.html]

[Comment]
Active form of prodrug: Cefteram
Therapeutic category: 6132
ATC code: J01DD18
Chemical structure group: DG01208
Product (DG01208): D01686<JP>

[Cross-references]
CAS: 82547-81-7
PubChem: 7848749
ChEBI: 31381
LigandBox: D01686
NIKKAJI: J23.684E
